SynGO synapse annotation of Cc2d1a
GO-CAM causal activity model. Organism: Mus musculus.
Rationale: CC2D1A (aka. Freud-1) loss-of-function alters cortical dendrite morphology and spine density in the adult brain. "To analyze dendrite morphology and dendritic spine density, Cc2d1a cKO mice were crossed with the Thy1-YFP-H reporter line (cKO-YFP), which expresses YFP in layer V neurons of the cortex (Feng et al. 2000). While the overall density and morphological features of layer V neurons were similar between cKO-YFP and WT-YFP mice, we examined dendritic spine density on the secondary branches of the apical dendrites in the primary somatosensory cortex to determine whether structural changes that could affect cortical connectivity were present, and identified remarkable regional differences. Layer V cells in frontal areas corresponding to the hindlimb and forelimb regions were unaffected (Fig. 4A), with density (Fig. 4B) and distribution (Fig. 4C) of dendritic spines that were similar to WT-YFP mice. Spine length, surface area, and volume were likewise unaffected (see Supplementary Fig. 4A-C). In contrast, the distribution of dendritic spines on layer V cells of the primary somatosensory cortex corresponding to the trunk and barrel fields (Fig. 4D) was significantly affected. The shift in spine distribution, which was of sufficient magnitude to produce a significant reduction in the average spine density in cKO-YFP mice (Fig. 4E), was restricted to the initial 30 um of secondary apical dendrites (Fig. 4F). Although spine density was reduced, no effect on spine length, area, or volume was detected (see Supplementary Fig. 4D-F).". Experimental description: Results, Figure 4 legend: "Dendrite and spine morphology is altered in the cortex of cKO mice"
Gene products: Cc2d1a

Annotated activities:
1. activity of Cc2d1a [PMID 26826102]
   part of: regulation of postsynapse assembly (occurs in glutamatergic synapse (part of cerebral cortex)) [PMID 26826102]